# G protein-coupled receptor 179
KEGG ortholog K22961
Symbol: GPR179

## Diseases
* Congenital stationary night blindness (H00787)

## Functional classification
* KEGG Orthology (KO) > Brite Hierarchies > Protein families: signaling and cellular processes > G protein-coupled receptors
* G protein-coupled receptors > Metabotropic glutamate receptor family > Unclassified GPCRs

## Genes in model organisms
* Homo sapiens (human): GPR179
* Mus musculus (house mouse): Gpr179
* Rattus norvegicus (rat): Gpr179
* Danio rerio (zebrafish): gpr179

## References
* Peachey NS et al. GPR179 is required for depolarizing bipolar cell function and is mutated in autosomal-recessive complete congenital stationary night blindness. Am J Hum Genet 90:331-9 (2012) doi:10.1016/j.ajhg.2011.12.006
